EC 4.2.3.19: ent-kaurene synthase (BRENDA) (part 3 of 3)
Reaction: ent-copalyl diphosphate = ent-kaurene + diphosphate

Liu, W.; Feng, X.; Zheng, Y.; Huang, C.H.; Nakano, C.; Hoshino, T.; Bogue, S.; Ko, T.P.; Chen, C.C.; Cui, Y.; Li, J.; Wang, I.; Hsu, S.T.; Oldfield, E.; Guo, R.T. Structure, function and inhibition of ent-kaurene synthase from Bradyrhizobium japonicum (2014), Sci. Rep., 4, 6214 .
Organisms: Bradyrhizobium diazoefficiens, Bradyrhizobium diazoefficiens JCM 10833 / IAM 13628 / NBRC 14792 / USDA 110
Protein: blr2150 (Q45222) [Bradyrhizobium diazoefficiens, Bradyrhizobium diazoefficiens JCM 10833 / IAM 13628 / NBRC 14792 / USDA 110]
Reaction and mechanism: ent-copalyl diphosphate = ent-kaurene + diphosphate (reaction mechanism, overview) [Bradyrhizobium diazoefficiens]
Natural substrates and products: ent-copalyl diphosphate -> ent-kaur-16-ene + diphosphate [Bradyrhizobium diazoefficiens, Bradyrhizobium diazoefficiens JCM 10833 / IAM 13628 / NBRC 14792 / USDA 110]
Substrates and products: the ent-copalyl diphosphate substrate binds to a hydrophobic pocket near a cluster of Asp and Arg residues that are essential for catalysis, with the carbocations formed on ionization being protected by Leu, Tyr and Phe residues [Bradyrhizobium diazoefficiens, Bradyrhizobium diazoefficiens JCM 10833 / IAM 13628 / NBRC 14792 / USDA 110]
Inhibitors (-): BPH-629 (the bisphosphonate inhibitor binds to a hydrophobic pocket near a cluster of Asp and Arg residues that are essential for catalysis, with the carbocations formed on ionization being protected by Leu, Tyr and Phe residues, enzyme binding structure analysis, overview) [Bradyrhizobium diazoefficiens]
IC50: 0.0095 mM for BPH-629 (pH 7.5, temperature not specified in the publication) [Bradyrhizobium diazoefficiens]
Function: evolution (the enzyme is a class I bacterial diterpene cyclase) [Bradyrhizobium diazoefficiens]; metabolism (class I bacterial diterpene cyclase, ent-kaurene synthase (BjKS) catalyzes the cyclization of ent-copalyl diphosphate (ent-CPP), which is produced by the separate (class II) enzyme, ent-copalyl diphosphate synthase (ent-CPPS, EC 5.5.1.13) from geranylgeranyl diphosphate, to ent-kaurene) [Bradyrhizobium diazoefficiens]; the enzyme contains the highly conserved DDXXD sequence [Bradyrhizobium diazoefficiens]; physiological function (ent-copalyl diphosphate (ent-CPP) is produced by the separate (class II) enzyme, ent-copalyl diphosphate synthase (ent-CPPS, EC 5.5.1.13), from geranylgeranyl diphosphate. The ent-kaur-16-ene synthase then catalyzes the cyclization of ent-copalyl diphosphate (ent-CPP) to ent-kaurene) [Bradyrhizobium diazoefficiens]
Variants: D75A (site-directed mutagenesis) [Bradyrhizobium diazoefficiens]; D75C (site-directed mutagenesis, mutant crystal structure determination and analysis) [Bradyrhizobium diazoefficiens]; D79C (site-directed mutagenesis) [Bradyrhizobium diazoefficiens]; R204A (site-directed mutagenesis) [Bradyrhizobium diazoefficiens]
Subunits: enzyme structure comparisons, overview [Bradyrhizobium diazoefficiens]
pH optimum: 7.5 (assay at) [Bradyrhizobium diazoefficiens]
Crystal structure: purified recombinant wild-type enzyme in apo form or in complex with inhibitor BPH-629, mutant D75C in complex with substrate ent-copalyl diphosphate, sitting drop vapor diffusion method, mixing of 6.4 mg/ml protein in 25 mM Tris, pH 7.5, and 150 mM NaCl with reservoir solution containing 0.7 M ammonium tartrate dibasic, pH 7.0 and 2-4% w/v PEG 4000 for the wild-type enzyme, for the inhibitor BPH-629 complex, the enzyme solution also contains 1 mM MgCl2, 10 mM DTT, and 2.5 mM BPH-629, for the substrate complex, the D75C mutant crystal is prepared under the same crystallization conditions, then soaked with the cryo-protectant containing 5 mM ent-copalyl diphosphate for 5 hours, 2-3 days, room temperature, X-ray diffraction structure determination and analysis at 1.80-2.34 A resolution [Bradyrhizobium diazoefficiens]
Cloning: recombinant expression of thioredoxin- and His-tagged wild-type and mutant enzymes with or without selenium-methionine labeling in Escherichia coli strain BL21trxB (DE3) [Bradyrhizobium diazoefficiens]
Purification: recombinant thioredoxin- and His-tagged wild-type and mutant enzymes from Escherichia coli strain BL21trxB (DE3) by nickel affinity chromatography, followed by tag cleavage by TEV protease, another step of nickel affinity chromatography, anion exchange chromatography, and ultrafiltration [Bradyrhizobium diazoefficiens]
Names used: BjKS [Bradyrhizobium diazoefficiens]; blr2150 [Bradyrhizobium diazoefficiens]; ent-kaur-16-ene synthase [Bradyrhizobium diazoefficiens]